TBX22 (T-box transcription factor 22)
Homo sapiens, PhosphoSitePlus regulatory sites

Protein type: DNA-binding
UniProt: Q9Y458

Modified sites with a known effect (2):
- K63 sumoylation: EPLEKQPkTEPSTSA | process: transcription, inhibited | PMID 17846996
- K271 sumoylation: NQQITKLkIERNPFA | domain T-box | process: transcription, inhibited | PMID 17846996
